Kinetic measurements of one enzymatic reaction
Homo sapiens: aldehyde reductase (EC 1.1.1.21).
  reverse direction; rate law Michaelis-Menten; pH 7, 25 °C; concentration(NADPH) 0.0001 M, kcat 1.95 s^-1, Km(Glucuronate) 0.0026 M, kcat/Km(Glucuronate) 750 M^-1 s^-1
  reverse direction; rate law Inhibition; pH 7, 25 °C; Ki(Sorbinil) 1.9e-07 M, concentration(NADPH) 0.0001 M
  reverse direction; rate law Inhibition; pH 7, 25 °C; concentration(NADPH) 0.0001 M, Ki(Tolrestat) 2.3e-08 M
  reverse direction; rate law Inhibition; pH 7, 25 °C; concentration(NADPH) 0.0001 M, Ki(Statil) 1e-08 M
  reverse direction; rate law Michaelis-Menten; pH 7, 25 °C; Km(Glucuronate) 0.039 M, kcat 0.4167 s^-1, concentration(NADPH) 0.0001 M
Homo sapiens: aldehyde reductase (EC 1.1.1.21), AKR1B10 (O60218). Source: Identification and characterization of a novel human aldose reductase-like gene (PMID 9565553).
  reverse direction; rate law Michaelis-Menten; recombinant; pH 7, 30 °C; concentration(NADPH) 0.0002 M, concentration(Glucuronate) 0 to 0.02 M, kcat 1.133 s^-1, Km(Glucuronate) 0.000152 M
Homo sapiens: aldehyde reductase (EC 1.1.1.21), AKR1B1 (P15121). Source: Identification and characterization of a novel human aldose reductase-like gene (PMID 9565553).
  reverse direction; rate law Michaelis-Menten; recombinant; pH 6.2, 30 °C; concentration(NADPH) 0.0002 M, Km(Glucuronate) 0.0019 M, kcat 5.2 s^-1, concentration(Glucuronate) 0 to 0.02 M

Reaction: NADP+ + Gulonate <-> H+ + NADPH + Glucuronate (SABIO-RK)